ERLIN1: pathway-derived functional interactions
Reactome functional interaction network. Organism: Homo sapiens.

- ERLIN1 acts on [catalysis, same complex, shared input] RPS27A, UBA52, UBB, UBC.
- ERLIN1 is functionally linked, without direction, to [same complex, shared input] CFTR.
- ERLIN1 is functionally linked, without direction, to [same complex] DERL1, ERLEC1, ERLIN2, OS9, RNF185, RNF5, SEL1L, VCP.